Automatic matches of the figure's words to Homo sapiens gene names (unchecked): CD4, CXCR4, NLRP3, CASP14

Caption: Overview of HIV-1 cell death mechanisms involved in both astrocytes and CD4+ T lymphocytes.Two cellular scenarios are distinguishable according to HIV replication outcome: productive HIV replication (green cell) and abortive HIV replication (red cell). HIV attachment is the first step on its replication cycle mediated by contact between viral envelope glycoproteins with cellular receptor (CD4+)/coreceptors (CCR5/CXCR4). Next, viral envelope and cell membrane fuse (1), allowing the release of genomic RNA into the cell cytoplasm (2). Using reverse transcriptase, viral RNA is converted into DNA (3) which is the integrated into cellular genomic DNA in the nucleus (4). Once integrated into the cell DNA, HIV begins with transcription of its genes, de novo synthesis of genomes (RNA) and viral protein expression (5). These synthetized components are assembled into immature (non-infectious) viral particles, with expression of viral envelope glycoproteins on the cell membrane (6). These immature HIV particles are released by budding from the cell membrane. Finally, HIV maturation mediated by viral protease activity on long viral proteins occurs at extracellular sites (7). During viral replication, intracellular concentration of Ca2+ and inositol phosphate (IP3) increases and Ca2+ then diffuses through gap junctions to adjacent cells (8). Cell-to-cell fusion (by viral glycoproteins-coreceptor contact) facilitates the invasion of neighboring cells by immature particles and/or viral components (9). A cascade of events including mitochondria-derived oxidative stress, inflammasome activation (NLRP3-Caspase-1-GSDMD pathway) and bystander cell death by pyroptosis (10) and IL-1β release (11) may occur during abortive-infection. HIV: Human immunodeficiency virus; IL-1β: interleukin 1 beta.
Paper: Are the mechanisms involved in astrocyte and lymphocyte death during HIV infection similar?. Diego S. Ojeda, et al. Neural Regen Res. 2019 Oct;14(10):1707-1708. PMC6585541, F1
Pathway figure: Are the mechanisms involved in astrocyte and lymphocyte death during HIV infection similar?
